Il-2 pathway in the pathogenesis of type 1 diabetes (T1D) (left box) and observed effects of IL-2/rapamycin therapy in patients with type 1 diabetes (right box)
Immunotherapy in Type 1 Diabetes: A Shorter but More Winding Road?. Ezio Bonifacio. Diabetes. 2012 Sep;61(9):2214-2215. PMC3425430, F1

Il-2 pathway in the pathogenesis of type 1 diabetes (T1D) (left box) and observed effects of IL-2/rapamycin therapy in patients with type 1 diabetes (right box). Susceptibility to type 1 diabetes is conferred by numerous genes including the IL-2 receptor α (CD25) gene. Tregs in subjects with type 1 diabetes–susceptible alleles express less CD25 (yellow triangles) than those from subjects with protective alleles (). Moreover, Tregs from patients with type 1 diabetes are less responsive to IL-2 (purple stars) with lower FOXP3 expression and less STAT5 signaling than Tregs from control subjects (). During IL-2/rapamycin treatment (), IL-2 increased the number of circulating Tregs and led to a rescue of their IL-2 responsiveness in patients. This is presumed to prevent loss of β-cells and increase β-cell survival and function (upper part of the right box). However, treatment also expanded other CD25 bearing cells of innate immunity such as eosinophils (Eos) and natural killer (NK) cells and this is presumed to be responsible for the marked impairment in β-cell function observed in the study (lower part of the right box).
